A biochemical reaction

[Equation]
Naringenin + 2-Oxoglutarate + Oxygen <=> Dihydrokaempferol + Succinate + CO2

[Compounds]
- Oxygen (C00007, O2)
- CO2 (C00011, CO2)
- 2-Oxoglutarate (C00026, C5H6O5)
- Succinate (C00042, C4H6O4)
- Naringenin (C00509, C15H12O5)
- Dihydrokaempferol (C00974, C15H12O6)

[Substrate-product pairs]
- Naringenin / Dihydrokaempferol (RC00230)

[Pathways]
- Flavonoid biosynthesis (map00941)
- Metabolic pathways (map01100)
- Biosynthesis of secondary metabolites (map01110)

[Modules]
- Flavonoid biosynthesis, naringenin => pelargonidin (M00138)

The reaction described above: flavanone,2-oxoglutarate:oxygen oxidoreductase (3-hydroxylating)
KEGG reaction R02444

[Enzymes]
- flavanone 3-dioxygenase (EC 1.14.11.9)

[Orthologs]
- naringenin 3-dioxygenase (F3H, K00475): Arabidopsis F3H

[Comment]
- flavanone 3beta-hydroxylase

[Cross-references]
- RHEA: 61087
